Pyridoxal 5'-phosphate biosynthesis in Salinispora arenicola (strain CNS-205)

Class: Cofactor biosynthesis

Member: Pyridoxal 5'-phosphate synthase subunit PdxS, gene pdxS (Sare_1777), UniProt A8LWZ4, EC 4.3.3.6
  aldehydo-D-ribose 5-phosphate + D-glyceraldehyde 3-phosphate + L-glutamine = pyridoxal 5'-phosphate + L-glutamate + phosphate + 3 H2O + H(+) [RHEA:31507]
  Evidence for the pathway: by sequence model
Member: Pyridoxal 5'-phosphate synthase subunit PdxT, gene pdxT (Sare_1778), UniProt A8LWZ5, EC 4.3.3.6, 3.5.1.2
  aldehydo-D-ribose 5-phosphate + D-glyceraldehyde 3-phosphate + L-glutamine = pyridoxal 5'-phosphate + L-glutamate + phosphate + 3 H2O + H(+) [RHEA:31507]
  L-glutamine + H2O = L-glutamate + NH4(+) [RHEA:15889]
  Evidence for the pathway: by sequence model
